MNXR165099: reaction in the MetaNetX namespace

Reaction: 2-oxoglutarate (MNXM1368744) + O2 (MNXM735438) + prekainate (MNXM819514) = CO2 (MNXM13) + succinate (MNXM25) + kainate (MNXM58893) + H2O (WATER)
Mass and charge balanced.
Compounds:
- 2-oxoglutarate (MNXM1368744; chebi:16810), C5H4O5, charge -2, SMILES O=C([O-])CCC(=O)C(=O)[O-]
- O2 (MNXM735438; chebi:15379), O2, charge 0, SMILES O=O
- prekainate (MNXM819514; chebi:170011), C10H16NO4, charge -1, SMILES CC(C)=CC[NH2+][C@@H](CCC(=O)[O-])C(=O)[O-]
- CO2 (MNXM13; chebi:16526), CO2, charge 0, SMILES O=C=O
- succinate (MNXM25; chebi:30031), C4H4O4, charge -2, SMILES O=C([O-])CCC(=O)[O-]
- kainate (MNXM58893; chebi:156548), C10H14NO4, charge -1, SMILES C=C(C)[C@H]1C[NH2+][C@H](C(=O)[O-])[C@H]1CC(=O)[O-]
- H2O (WATER; mnx:WATER), H2O, charge 0, SMILES [H]O[H]
EC numbers: 1.14.11

The same reaction in each source database:
- MetaCyc RXN-20851: prekainate + 2-oxoglutarate + dioxygen => kainate + succinate + CO2 + H2O
- Rhea 67480: prekainate + 2-oxoglutarate + O2 = kainate + succinate + CO2 + H2O
